Low shear stress protects chondrocytes from IL-1Beta-induced apoptosis by activating ERK5/KLF4 signaling and negatively regulating miR-143-3p
Low shear stress protects chondrocytes from IL-1β-induced apoptosis by activating ERK5/KLF4 signaling and negatively regulating miR-143-3p. Jun Zhao, et al. J Orthop Surg Res. 2024;19(NA). PMC11476932, F7

The possible mechanism of low fluid shear stress inhibiting IL-1 β-induced apoptosis of chondrocytes through miR-143-3P and ERK5/KLF4 signaling pathway

Automatic matches of the figure's words to Homo sapiens gene names (unchecked): MAP3K2, MAP3K3, MAPK7, KLF4, IL1A, IL1B, CASP3
